Reaction: H(+) + L-citrulline residue + NH4(+) = Protein-L-Arginines + H2O
Mass and charge balanced.
Compounds:
- H(+) (MNXM1; mnx:PROTON), H, charge 1, SMILES [H+]
- L-citrulline residue (MNXM728985; chebi:83397), C6H11N3O2*2, charge 0, SMILES [*]N[C@@H](CCCNC(N)=O)C([*])=O
- NH4(+) (MNXM729302; chebi:28938), H4N, charge 1, SMILES [H][N+]([H])([H])[H]
- Protein-L-Arginines (MNXM680854; seedM:cpd27935), C6H14N4O*2, charge 2, SMILES [*][NH2+][C@@H](CCCNC(N)=[NH2+])C([*])=O
- H2O (WATER; mnx:WATER), H2O, charge 0, SMILES [H]O[H]

The same reaction in each source database:
- ModelSEED: H2O + Protein-L-Arginines = NH3 + PROTEIN-L-CITRULLINE
- ModelSEED: H2O + Protein-L-Arginines = NH4+ + PROTEIN-L-CITRULLINE

Names: protein-L-arginine iminohydrolase; PROTEIN-ARGININE-DEIMINASE-RXN.c; peptidylarginine deiminase; protein-arginine deiminase
EC numbers: 3.5.3.15 (protein-arginine deiminase)
Source identifiers: ModelSEED rxn20621, ModelSEED rxn42494
MetaNetX MNXR175665
